Pathway figure: SQLE facilitates the pancreatic cancer progression via the lncRNA‐TTN‐AS1/miR‐133b/SQLE axis
Paper: SQLE facilitates the pancreatic cancer progression via the lncRNA‐TTN‐AS1/miR‐133b/SQLE axis. Shuhui Wang, et al. J Cell Mol Med. 2022 Jul;26(13):3636-3647. PMC9258714, F6
Automatic matches of the figure's words to Homo sapiens gene names (unchecked): SQLE, PCNA, CCND1, CDK2

Caption: Molecular mechanism of SQLE in PC progression. LncRNA‐TTN‐AS1 can act as a molecular sponge of miR‐133b to regulate SQLE expression, and high levels of SQLE can promote pancreatic cancer proliferation and progression by activating ERK/NF‐κB signalling pathway
